gamma-glutamyl cycle (MetaCyc pathway; reactions matched in BKMS-react)

1. cysteinylglycine + H2O = cysteine + glycine
   enzyme: leucyl aminopeptidase (EC 3.4.11.1) [Homo sapiens LAP3; Mus musculus Lap3; Escherichia coli K-12 pepA; Arabidopsis thaliana LAP1, LAP2, LAP3; Bacillus subtilis subsp. subtilis str. 168 pepA]; bacterial leucyl aminopeptidase (EC 3.4.11.10) [Escherichia coli K-12 pepA; Bacillus subtilis subsp. subtilis str. 168 pepA, ywaD]; membrane alanyl aminopeptidase (EC 3.4.11.2) [Homo sapiens ANPEP; Mus musculus Anpep; Escherichia coli K-12 pepN; Arabidopsis thaliana APM1]; PepB aminopeptidase (EC 3.4.11.23) [Escherichia coli K-12 pepB]; aminopeptidase B (EC 3.4.11.6) [Homo sapiens RNPEP; Mus musculus Rnpep; Bacillus subtilis subsp. subtilis str. 168 ywaD];  (EC 3.4.13); cytosol nonspecific dipeptidase (EC 3.4.13.18) [Homo sapiens CNDP2; Mus musculus Cndp2; Escherichia coli K-12 pepD]; cysteinylglycine-S-conjugate dipeptidase (EC 3.4.13.23) [Homo sapiens LAP3; Mus musculus Lap3]
   note: Cys-Gly dipeptidase; natural substrates
   ids: KEGG R00899; MetaCyc RXN-6622; SABIO-RK 1221; BRENDA BS364761
2. glutathione + proteinogenic amino acid = alpha-(gamma-L-glutamyl)-L-amino acid + L-cysteinylglycine
   enzyme: gamma-glutamyltransferase (EC 2.3.2.2) [Homo sapiens GGT1, GGT3P, GGT5, GGT6, GGT7; Mus musculus Ggt1, Ggt5, Ggt6, Ggt7; Saccharomyces cerevisiae S288C ECM38; Escherichia coli K-12 ggt; Arabidopsis thaliana GGT1, GGT2, GGT3; Bacillus subtilis subsp. subtilis str. 168 ggt, ywrD]
   note: natural substrates, generic, protein
   ids: MetaCyc RXN-6601
3. alpha-(gamma-L-glutamyl)-L-amino acid = alpha-L-amino acid + 5-oxo-L-proline
   enzyme: gamma-glutamylcyclotransferase (EC 4.3.2.9) [Homo sapiens GGCT; Mus musculus Ggct; Arabidopsis thaliana GGCT2]
   note: general reaction (see R02743); natural substrates, generic
   ids: KEGG R03749; MetaCyc GAMMA-GLUTAMYLCYCLOTRANSFERASE-RXN; BRENDA BR44112,BS321692
4. ATP + 5-oxo-L-proline + 2 H2O = ADP + phosphate + L-glutamate
   enzyme: 5-oxoprolinase (ATP-hydrolysing) (EC 3.5.2.9) [Homo sapiens OPLAH; Mus musculus Oplah; Saccharomyces cerevisiae S288C OXP1; Escherichia coli K-12 pxpA, pxpB, pxpC; Arabidopsis thaliana OXP1; Bacillus subtilis subsp. subtilis str. 168 pxpA, pxpB, pxpC]
   note: natural substrates
   ids: KEGG R00251; MetaCyc 5-OXOPROLINASE-ATP-HYDROLYSING-RXN; SABIO-RK 759,8623; BRENDA BR22721
Gene names in square brackets are Swiss-Prot proteins with that EC number.